Elemental Trade‐Off in the Selective Electro‐Oxidation of Ethylene Glycol on Palladium‐Silver/Nickel Electrodes
Elemental Trade‐Off in the Selective Electro‐Oxidation of Ethylene Glycol on Palladium‐Silver/Nickel Electrodes. Noë I. Watson, et al. ChemSusChem. 2025 Jun 20;18(15). PMC12302309, F1

The various oxidation pathways and products of ethylene glycol in alkaline media, with the glycolic acid pathway highlighted in gray
